Crtc1 (CREB regulated transcription coactivator 1)
Mus musculus, PhosphoSitePlus regulatory sites

Protein type: Transcription factor
UniProt: Q68ED7

Modified sites with a known effect (2):
- S151 phosphorylation: TSWRRTNsDSALHQS | domain TORC_M | function: intracellular localization | process: transcription, induced | note: nuclear import and retention ; S151A mutatnt is constitutively nuclear | PMID 18758446; 28076781
- S167 phosphorylation: MTPSQAEsFTGGSQD | domain TORC_M | function: intracellular localization | process: transcription, induced | note: nuclear import and retention | PMID 28076781
